Organism: Talaromyces stipitatus ATCC 10500
Core enzymes: NR-PKS, HR-PKS

Genes, in cluster order
- tpeA (TSTA_008130; EED11515.1): polyketide synthase TpeA. EC 2.3.1.161
- tpeB (TSTA_008140; EED11516.1): polyketide synthase TpeB. EC 2.3.1.94
- tpeC (TSTA_008150; EED11518.1): cytochrome P450 monooxygenase TpeC

References: PMID 35889347, doi:10.3390/molecules27144473

The cluster makes 15G256alpha (FunBGCs FBGC00646).